N,N'-diacetylchitobiono-1,5-lactone + H2O = N,N'-diacetylchitobionate + H(+)
Rhea reaction RHEA:59556

Left side:
- N,N'-diacetylchitobiono-1,5-lactone: CHEBI:143145; formula C16H26N2O11, charge 0; SMILES CC(=O)N[C@H]1[C@H](O[C@H]2[C@H](O)[C@@H](NC(C)=O)C(=O)O[C@@H]2CO)O[C@H](CO)[C@@H](O)[C@@H]1O
- H2O [water]: CHEBI:15377; formula H2O, charge 0; SMILES O
Right side:
- N,N'-diacetylchitobionate: CHEBI:143149; formula C16H27N2O12, charge -1; SMILES CC(=O)N[C@H]1[C@H](O[C@@H]([C@H](O)[C@@H](NC(C)=O)C(=O)[O-])[C@H](O)CO)O[C@H](CO)[C@@H](O)[C@@H]1O
- H(+) [hydron]: CHEBI:15378; formula H, charge 1; SMILES [H+]
Reaction SMILES (left to right): CC(=O)N[C@H]1[C@H](O[C@H]2[C@H](O)[C@@H](NC(C)=O)C(=O)O[C@@H]2CO)O[C@H](CO)[C@@H](O)[C@@H]1O.[H]O[H]>>CC(=O)N[C@H]1[C@H](O[C@@H]([C@H](O)[C@@H](NC(C)=O)C(=O)[O-])[C@H](O)CO)O[C@H](CO)[C@@H](O)[C@@H]1O.[H+]
Status: approved, chemically balanced.
Comment: This reaction can occur spontaneously

Literature: PMID:17900572
